Circadian clock entrainment pathways
The roles of Cryptochrome-1: the circadian clock as a control point in cancer therapy. Yijia Liu, et al. J Transl Med. 2025;23(NA). PMC12175451, F1

Schematic diagram of the circadian clock entrainment pathways. The mammalian circadian clock operates through a TTFL present in nearly all cells. The central clock in the SCN synchronizes peripheral clocks through electrical, endocrine and metabolic signals. Core clock components BMAL1 and CLOCK/NPAS2 activate expression of DEC, PER and CRY genes. PER-CRY heterodimers then inhibit BMAL1-CLOCK/NPAS2 activity, creating a negative feedback loop. DEC proteins reinforce rhythmicity by competing for E-box binding. BMAL1-CLOCK/NPAS2 also activates Rorα and Rev-erbα expression, which reciprocally regulate clock gene transcription to form secondary feedback loops. CRY expression shows diurnal variation in the eye and SCN Abbreviations: TTFL, transcription-translation feedback loop; CLOCK, circadian locomotor output cycles kaput; BMAL1, brain and muscle ARNT-like protein 1; CRY, cryptochrome; PER, period; RORs, retinoic acid receptor-related orphan receptors; NPAS2: Neuronal PAS domain protein 2; SNC, suprachiasmatic nucleus

Text mining of the figure suggests these Homo sapiens genes: BMAL1, NPAS2, CLOCK, PER2, CRY1, CRY2, RORA
